Ortholog: IKAROS family zinc finger protein
KEGG ortholog K09220
Symbol: IKZF, ZNFN1A

[Diseases]
Common variable immunodeficiency (H00088)
Thrombocytopenia (THC) (H00978)
Disorders of adaptive immunity (H02526)
ICHAD syndrome (H02957)
Immunodysregulation with variable immunodeficiency and autoimmunity (H02958)

[Functional classification]
KEGG Orthology (KO) > Brite Hierarchies > Protein families: metabolism > Protein phosphatases and associated proteins
KEGG Orthology (KO) > Brite Hierarchies > Protein families: genetic information processing > Transcription factors
Protein phosphatases and associated proteins > Protein serine/threonine phosphatases > Phosphoprotein phosphatases (PPPs) > Protein phosphatase-1 > PP1-interacting proteins (PIPs)
Transcription factors > Eukaryotic type > Zinc finger > Cys2His2 others

[Genes in model organisms]
Homo sapiens (human): IKZF1, IKZF3, IKZF2, IKZF4, IKZF5
Mus musculus (house mouse): Ikzf1, Ikzf2, Ikzf3, Ikzf4, Ikzf5
Rattus norvegicus (rat): Ikzf4, Ikzf5l1, Ikzf2, Ikzf3, Ikzf1, Ikzf5
Danio rerio (zebrafish): ikzf2, ikzf1, ikzf5, ikzf4

[References]
Williams AJ et al. The zinc finger-associated SCAN box is a conserved oligomerization domain. Mol Cell Biol 19:8526-35 (1999) doi:10.1128/MCB.19.12.8526
Perdomo J et al. Eos and pegasus, two members of the Ikaros family of proteins with distinct DNA binding activities. J Biol Chem 275:38347-54 (2000) doi:10.1074/jbc.M005457200
